Pyrazines
Rattus norvegicus, Comparative Toxicogenomics Database, MeSH D011719

Pyrazines results in increased activity of protein:
- Cyp2e1 (PMID 8117321)

Pyrazines results in increased expression of protein:
- Cyp2e1 (PMID 8117321)

Interactions in context:
- allyl sulfide inhibits the reaction [Pyrazines results in increased activity of CYP2E1 protein] (PMID 8117321)
- allyl sulfide inhibits the reaction [Pyrazines results in increased expression of CYP2E1 protein] (PMID 8117321)

Effects on cell and tissue processes:
- [[isovaleric acid co-treated with Pyrazines co-treated with triethylamine] results in decreased voltage-gated monoatomic ion channel activity] which results in increased negative regulation of monoatomic ion transmembrane transport, in Olfactory Receptor Neurons, Cells, Cultured (PMID 10600760)
- [isovaleric acid co-treated with Pyrazines co-treated with triethylamine] results in decreased voltage-gated monoatomic ion channel activity, in Olfactory Receptor Neurons, Cells, Cultured (PMID 10600760)
